MCM5: pathway-derived functional interactions
Reactome functional interaction network. Organism: Homo sapiens.

MCM5 acts on [activation] POLA1, POLA2, POLE, POLE2, POLE3, POLE4, PRIM1, PRIM2.
MCM5 is acted on by [catalysis, same complex, shared input] CDC7, CDK2, DBF4.
MCM5 is acted on by [catalysis] ATR, ATRIP.
MCM5 is functionally linked, without direction, to [same complex, shared input] CDC45, CDC6, CDT1, CLSPN, GINS1, GINS2, GINS3, GINS4, KIT-LIGAND, MCM10, MCM2, MCM3, MCM4, MCM6, MCM7, ORC1, ORC2, ORC3, ORC4, ORC4L, ORC5, ORC5L, ORC6, RPA1, RPA2, RPA3, RPA4.
MCM5 is functionally linked, without direction, to [same complex] MCM8.